Organism: Homo sapiens
Assembly: Heterononamer

Components:
- LSM8 (U6 snRNA-associated Sm-like protein LSm8, UniProt O95777), 1 copy
- LSM3 (U6 snRNA-associated Sm-like protein LSm3, UniProt P62310), 1 copy
- LSM6 (U6 snRNA-associated Sm-like protein LSm6, UniProt P62312), 1 copy
- SART3 (Spliceosome associated factor 3, U4/U6 recycling protein, UniProt Q15020), 1 copy
- LSM7 (U6 snRNA-associated Sm-like protein LSm7, UniProt Q9UK45), 1 copy
- LSM2 (U6 snRNA-associated Sm-like protein LSm2, UniProt Q9Y333), 1 copy
- LSM5 (U6 snRNA-associated Sm-like protein LSm5, UniProt Q9Y4Y9), 1 copy
- LSM4 (U6 snRNA-associated Sm-like protein LSm4, UniProt Q9Y4Z0), 1 copy
- RNA URS00006767A8_9606, 1 copy

Evidence: biological system reconstruction evidence based on orthology evidence used in manual assertion (ECO:0005544)
References: PMID 29367453, PMID 12032085, PMID 18567812, PMID 31476650, PMID 28502770, PMID 32518066, PMID 38467877

Complex: U6 small nuclear ribonucleoprotein complex
Complex Portal accession: CPX-26415
Also called: U6 snRNP complex

Non-coding RNA containing complex, part of the pre-B complex that acts as a chaperone for U6 spliceosomal-RNA. The spliceosome executes pre-mRNA splicing through a highly dynamic series of compositional and conformational transitions encompassing assembly, activation, catalysis and disassembly of a highly dynamic structure, involving the binding and release of the small nuclear RNAs (snRNA) and protein factors which remove intronic sequence from pre-mRNA. Spliceosome stages are characterized as E, A, B and remodelling of the pre-catalytic spliceosome (B complex) into the activated spliceosome (Bact complex) and subsequently, the catalytically activated spliceosome (B* complex) to carry out two RNA-catalysed transesterification reactions that lead to intron removal and splicing together of the flanking exon sequences. U6 is part of the activated spliceosome and is involved in the first trans-estherification step of splicing. After splicing is complete, the spliceosome disassembles and free U6 snRNP forms. It then reassociates with U4 to form U4/U6 snRNP. PRP24 (P49960) functions as a snRNP recycling factor to re-anneal U4 and U6 snRNAs in Saccharomyces cerevisiae (CPX-24). SART3 (Q15020) the PRP24 orthologue in humans, is thought to associate with U6 and U4/U6 snRNP during the recycling phase of the spliceosome cycle but it dissociates during the formation of the U4/U6.U5 tri-complex.

Properties: Circular complex formed when the LSM2-8 ring binds U6 snRNA to form the complete U6 snRNP. Note, unlike the Sm ring found in the other spliceosomal snRNPs, this complex contains an Sm-like ring. The LSM2-8 heteroheptameric ring specifically recognizes the 2', 3' cyclic phosphate end of U6 RNA, with a preference for binding RNA that has been post-transcriptionally modified by the 3'exoribonuclease USB1 (Q9BQ65), which leaves a 3' terminal phosphate on U6. The U6 snRNA is associated with LSM2-8 along the ring’s interior central cavity and proximal face and does not contact the distal face of LSM2-8.

Gene Ontology: U6 snRNP (GO:0005688); spliceosomal complex (GO:0005681); mRNA splicing, via spliceosome (GO:0000398); RNA exonuclease activity (GO:0004532)